MNXR131228: reaction in the MetaNetX namespace

Reaction: NADH + FAD + styrene + O2 = FADH2 + (S)-styrene oxide + NAD(+) + H2O
Not balanced or not checked.
EC numbers: 1.14.13

The same reaction in each source database:
- SABIO-RK 12324: NADH + H+ + O2 + FAD + Styrene = NAD+ + H2O + FADH2 + (S)-Styrene oxide
